N-Benzoyl-4-hydroxyanthranilate
KEGG compound C04207

[Properties]
  Formula: C14H11NO4
  Exact mass: 257.0688
  Mol weight: 257.24

[Reactions]
  S-Adenosyl-L-methionine + N-Benzoyl-4-hydroxyanthranilate <=> S-Adenosyl-L-homocysteine + N-Benzoyl-4-methoxyanthranilate (R04421, EC 2.1.1.105)

[Cross-references]
  PubChem: 6880
  NIKKAJI: J454.227D
